A KEGG ortholog group

## Pathways
* RNA polymerase (map03020)
* Nucleotide excision repair (map03420)
* Cytosolic DNA-sensing pathway (map04623)
* Huntington disease (map05016)

## Functional classification
* KEGG Orthology (KO) > Brite Hierarchies > Protein families: genetic information processing > Transcription machinery
* KEGG Orthology (KO) > Brite Hierarchies > Protein families: genetic information processing > DNA repair and recombination proteins
* Transcription machinery > Eukaryotic type > RNA polymerase II system > RNA polymerase II > Pol I, II, III common subunits
* Transcription machinery > Eukaryotic type > RNA polymerase III system > RNA polymerase III > Pol I, II, III common subunits
* Transcription machinery > Eukaryotic type > RNA polymerase I system > RNA polymerase I > Pol I, II, III common subunits
* DNA repair and recombination proteins > Eukaryotic type > SSBR (single strand breaks repair) > NER (nucleotide excision repair) > TCR (transcription coupled repair) factors > DNA-directed RNA polymerase II complex
* RNA polymerases [br01611.html] > RNA polymerases in prokaryotes and eukaryotes

Name of this ortholog: DNA-directed RNA polymerases I, II, and III subunit RPABC2
KEGG ortholog K03014
Symbol: RPABC2, RPB6, POLR2F

## Genes in model organisms
* Homo sapiens (human): POLR2F
* Mus musculus (house mouse): Polr2f
* Drosophila melanogaster (fruit fly): Polr2F
* Caenorhabditis elegans (nematode): rpb-6
* Saccharomyces cerevisiae (budding yeast): RPO26
* Arabidopsis thaliana (thale cress): NRPB6B, NRPB6A
* Rattus norvegicus (rat): Polr2f
* Danio rerio (zebrafish): polr2f
* Schizosaccharomyces pombe (fission yeast): rpb6
* Oryza sativa japonica (Japanese rice): 4333343, 4343168

## Cross-references
* COG: COG1758

## References
* Acker J et al. A 14.4 KDa acidic subunit of human RNA polymerase II with a putative leucine-zipper. DNA Seq 4:329-31 (1994) PMID:7803819
* Werner M et al. Structure-function analysis of RNA polymerases I and III. Curr Opin Struct Biol 19:740-5 (2009) doi:10.1016/j.sbi.2009.10.005
* Kershnar E et al. Immunoaffinity purification and functional characterization of human transcription factor IIH and RNA polymerase II from clonal cell lines that conditionally express epitope-tagged subunits of the multiprotein complexes. J Biol Chem 273:34444-53 (1998) PMID:9852112
